MNXR177320: RXN-8793.c

Reaction: H(+) (MNXM1) + 2-desacetyl-2-hydroxyethyl bacteriochlorophyllide a, (MNXM740378) = 3-Vinylbacteriochlorophyllide a (MNXM725997) + H2O (WATER)
Mass and charge balanced.
Compounds:
- H(+) (MNXM1; mnx:PROTON), H, charge 1, SMILES [H+]
- 2-desacetyl-2-hydroxyethyl bacteriochlorophyllide a, (MNXM740378; seedM:cpd25549), C35H37MgN4O6, charge -1, SMILES CC[C@H]1C2=CC3=C(C)C4=C5C(=C6[C@@H](CCC(=O)[O-])[C@H](C)C7=CC8=C(C)C(C(C)O)=C9C=C([C@@H]1C)N2[Mg](N89)(N35)N76)C(C(=O)OC)C4=O
- 3-Vinylbacteriochlorophyllide a (MNXM725997; keggC:C18152), C35H36MgN4O5, charge 0, SMILES C=CC1=C2/C=C3\N=C(/C=C4/C(C)=C5C(=O)[C@H](C(=O)OC)C6=C5N4[Mg]N2C(=C1C)/C=C1\N=C6[C@@H](CCC(=O)O)[C@@H]1C)C(CC)C3C
- H2O (WATER; mnx:WATER), H2O, charge 0, SMILES [H]O[H]

The same reaction in each source database:
- ModelSEED rxn25156 (RXN-8793.c): H2O + 3-Vinylbacteriochlorophyllide a = 2-desacetyl-2-hydroxyethyl bacteriochlorophyllide a,
